A drug group

[Class]
  Anti-allergic agent
  DG01557  Histamine receptor antagonist
  DG01482  Histamine receptor H1 antagonist

This drug group is Dimetindene.
KEGG drug group DG00386

[Members]
  D07853  Dimetindene (INN)
  D01343  Dimethindene maleate (USAN); Dimetindene maleate (JAN)

[Comment]
  ATC code: D04AA13 R06AB03
